FOXH1: pathway-derived functional interactions
Reactome functional interaction network. Organism: Homo sapiens.

- FOXH1 acts on and is inhibited (-) by [activation, inhibition, same complex] NANOG, POU5F1, SOX2.
- FOXH1 inhibits (-) [inhibition, same complex, shared input] SMAD2.
- FOXH1 inhibits and is inhibited by (-) [inhibition, same complex, shared input] SMAD4.
- FOXH1 is acted on by [activation, expression control] EP300.
- FOXH1 is functionally linked, without direction, to [same complex, same reaction] DRAP1.
- FOXH1 is functionally linked, without direction, to [same complex, shared input] CTNNB1, DCP1A, EOMES, NKX2-5, TBPL2, TBXT, TEAD2, TEAD4, TRIM33, YAP1.
- FOXH1 is inhibited by (-) [activation, inhibition, same complex, shared input] SMAD3.